Relations of Homo sapiens PMS2P1 in Comparative Toxicogenomics Database, through Pathway Commons

PMS2P1 is affected by cobalt dichloride [PMID 19376846]; tert-butyl hydroperoxide [PMID 15336504].